PIK3CB (phosphoinositide-3-kinase, catalytic, beta polypeptide)
Signalling relations curated in SPIKE. Organism: Homo sapiens.

- Member of: PI3K-catalytic subunit [cytosol] (family); PI3K - p110 (family)
- Interacts with: YWHAQ [PMID 7479742]